MNXR143892: reaction in the MetaNetX namespace

Reaction: UDP (MNXM1102128) + H(+) (MNXM1) + 3,7,4'-trimethylquercetagetin 3'-O-beta-D-glucoside (MNXM588598) = UDP-alpha-D-glucose (MNXM1364019) + oxyayanin B (MNXM725101)
Mass and charge balanced.
Compounds:
- UDP (MNXM1102128; chebi:58223), C9H11N2O12P2, charge -3, SMILES O=C1C=CN([C@@H]2O[C@H](COP(=O)([O-])OP(=O)([O-])[O-])[C@@H](O)[C@H]2O)C(=O)N1
- H(+) (MNXM1; mnx:PROTON), H, charge 1, SMILES [H+]
- 3,7,4'-trimethylquercetagetin 3'-O-beta-D-glucoside (MNXM588598; metacycM:CPD-14886), C24H26O13, charge 0, SMILES COC1=CC=C(C2=C(OC)C(=O)C3=C(O)C(O)=C(OC)C=C3O2)C=C1O[C@@H]1O[C@H](CO)[C@@H](O)[C@H](O)[C@H]1O
- UDP-alpha-D-glucose (MNXM1364019; chebi:58885), C15H22N2O17P2, charge -2, SMILES O=C1C=CN([C@@H]2O[C@H](COP(=O)([O-])OP(=O)([O-])O[C@H]3O[C@H](CO)[C@@H](O)[C@H](O)[C@H]3O)[C@@H](O)[C@H]2O)C(=O)N1
- oxyayanin B (MNXM725101; chebi:7855), C18H16O8, charge 0, SMILES COC1=CC2=C(C(=O)C(OC)=C(C3=CC(O)=C(OC)C=C3)O2)C(O)=C1O
EC numbers: 2.4.1

The same reaction in each source database:
- MetaCyc RXN-13874: UDP-alpha-D-glucose + 3,7,4'-trimethylquercetagetin => 3,7,4'-trimethylquercetagetin 3'-O-beta-D-glucoside + UDP + H+
- ModelSEED rxn43826: UDP-glucose + Oxyayanin B = UDP + 3,7,4'-trimethylquercetagetin 3'-O-beta-D-glucoside
